TLE1: innate immunity interactions
Curated in InnateDB. Organism: Homo sapiens.

- TLE1 interacts with CCL18 (physical association). two hybrid, PMID 16169070